Organism: Homo sapiens
Source: UniProt family, family

Members (2):
1. POP5, RPP14

Category: Eukaryotic/archaeal RNase P protein component 2